MEF2D: pathway-derived functional interactions
Reactome functional interaction network. Organism: Homo sapiens.

- MEF2D acts on [activation, same complex, same reaction, shared input] PPARGC1A.
- MEF2D acts on and is inhibited (-) by [activation, inhibition] HDAC3, NCOR1, NR1D1.
- MEF2D is acted on by [activation, predicted] MAPK14.
- MEF2D is acted on by [activation] CAMK2A, CAMK2D, CAMK2G, KAT2B, MAPK11, NCOA3, PPP1CA.
- MEF2D is acted on by [expression control] TCF12.
- MEF2D is functionally linked, without direction, to [same complex, same reaction, shared input] CREB1.
- MEF2D is functionally linked, without direction, to [same complex, shared input] CABIN1, CALM3, CAMK4, CREBBP, EP300, HDAC4, MYOD1, NFATC2, SIRT1, SRF.
- MEF2D is functionally linked, without direction, to [same complex] HDAC1.
- MEF2D is functionally linked, without direction, to [same reaction] ATF2, CRTC1, CRTC2, CRTC3, EGR1, EGR2, EGR3, FOS, FOSB, FOSL1, JUN, JUNB, JUND, MAPK3.
- MEF2D is functionally linked, without direction, to [shared input] YWHAQ.
- MEF2D is inhibited by (-) [inhibition] ESRRA.